Conant2007_glycolysis_3A (BioModels MODEL2427021978)

Publication: PMID 17667951

Increased glycolytic flux as an outcome of whole-genome duplication in yeast.
GC Conant and KH Wolfe, Mol Syst Biol 3:129,2007
This is the original model reproducing figure 3A of the article submitted by the authors. There exists a curated version with BIOMD0000000176 that reproduces figures 2A,3A and 3B from the publication. BIOMD0000000176 encompasses MODEL2426780967, MODEL2427021978, MODEL2427095802.


Species
- GLCi: initial 0.0976522
- ATP: initial 2.52513
- G6P: initial 2.67504
- ADP: initial 1.28199
- F6P: initial 0.624976
- F16bP: initial 6.22132
- AMP: initial 0.292885
- DHAP: initial 1.00415
- GAP: initial 0.0451809
- NAD: initial 1.50329
- BPG: initial 0.000736873
- NADH: initial 0.0867097
- P3G: initial 0.885689
- P2G: initial 0.127696
- PEP: initial 0.0632352
- PYR: initial 1.81531
- AcAld: initial 0.178141
- GLCo: initial 50; fixed
- CO2: initial 1; fixed
- EtOH: initial 50; fixed
- Glycerol: initial 0.15; fixed
- Glycogen: initial 0; fixed
- Trehalose: initial 0; fixed
- Succinate: initial 0; fixed

Reactions
1. HXT: GLCo <=> GLCi
   rate = Vmax_1 * (GLCo - GLCi) / Kglc_1 / (1 + (GLCo + GLCi) / Kglc_1 + Ki_1 * GLCo * GLCi / Kglc_1^2)
   with Vmax_1 = 97.24, Kglc_1 = 1.1918, Ki_1 = 0.91
2. HXK: GLCi + ATP <=> G6P + ADP
   rate = Vmax_2 * (GLCi * ATP / (Kglc_2 * Katp_2) - G6P * ADP / (Kglc_2 * Katp_2 * Keq_2)) / ((1 + GLCi / Kglc_2 + G6P / Kg6p_2) * (1 + ATP / Katp_2 + ADP / Kadp_2))
   with Vmax_2 = 236.7, Kglc_2 = 0.08, Katp_2 = 0.15, Keq_2 = 2000, Kg6p_2 = 30, Kadp_2 = 0.23
3. PGI: G6P <=> F6P
   rate = Vmax_3 * (G6P / Kg6p_3 - F6P / (Kg6p_3 * Keq_3)) / (1 + G6P / Kg6p_3 + F6P / Kf6p_3)
   with Vmax_3 = 1056, Kg6p_3 = 1.4, Keq_3 = 0.29, Kf6p_3 = 0.3
4. PFK: ATP + F6P => ADP + F16bP
   modifier: AMP (raises the rate)
   rate = Vmax_4 * gR_4 * F6P / Kf6p_4 * ATP / Katp_4 * (1 + F6P / Kf6p_4 + ATP / Katp_4 + gR_4 * F6P / Kf6p_4 * ATP / Katp_4) / ((1 + F6P / Kf6p_4 + ATP / Katp_4 + gR_4 * F6P / Kf6p_4 * ATP / Katp_4)^2 + L0_4 * ((1 + Ciatp_4 * ATP / Kiatp_4) / (1 + ATP / Kiatp_4))^2 * ((1 + Camp_4 * AMP / Kamp_4) / (1 + AMP / Kamp_4))^2 * ((1 + Cf26_4 * F26bP / Kf26_4 + Cf16_4 * F16bP / Kf16_4) / (1 + F26bP / Kf26_4 + F16bP / Kf16_4))^2 * (1 + Catp_4 * ATP / Katp_4)^2)
   with Vmax_4 = 110, gR_4 = 5.12, Kf6p_4 = 0.1, Katp_4 = 0.71, L0_4 = 0.66, Ciatp_4 = 100, Kiatp_4 = 0.65, Camp_4 = 0.0845, Kamp_4 = 0.0995, Cf26_4 = 0.0174, Kf26_4 = 0.000682, Cf16_4 = 0.397, Kf16_4 = 0.111, Catp_4 = 3, F26bP = 0.02
5. FBA: F16bP <=> DHAP + GAP
   rate = Vmax_5 * (F16bP / Kf16bp_5 - DHAP * GAP / (Kf16bp_5 * Keq_5)) / (1 + F16bP / Kf16bp_5 + DHAP / Kdhap_5 + GAP / Kgap_5 + F16bP * GAP / (Kf16bp_5 * Kigap_5) + DHAP * GAP / (Kdhap_5 * Kgap_5))
   with Vmax_5 = 94.69, Kf16bp_5 = 0.3, Keq_5 = 0.069, Kdhap_5 = 2, Kgap_5 = 2.4, Kigap_5 = 10
6. J5: DHAP <=> GAP
   rate = k1_6 * DHAP - k2_6 * GAP
   with k1_6 = 450000, k2_6 = 1e+07
7. TDH: GAP + NAD <=> BPG + NADH
   rate = C_7 * (Vmaxf_7 * GAP * NAD / (Kgap_7 * Knad_7) - Vmaxr_7 * BPG * NADH / (Kbpg_7 * Knadh_7)) / ((1 + GAP / Kgap_7 + BPG / Kbpg_7) * (1 + NAD / Knad_7 + NADH / Knadh_7))
   with C_7 = 1, Vmaxf_7 = 1152, Kgap_7 = 0.21, Knad_7 = 0.09, Vmaxr_7 = 6719, Kbpg_7 = 0.0098, Knadh_7 = 0.06
8. PGK: ADP + BPG <=> ATP + P3G
   rate = Vmax_8 * (Keq_8 * BPG * ADP - P3G * ATP) / (Kp3g_8 * Katp_8) / ((1 + BPG / Kbpg_8 + P3G / Kp3g_8) * (1 + ADP / Kadp_8 + ATP / Katp_8))
   with Vmax_8 = 1288, Keq_8 = 3200, Kp3g_8 = 0.53, Katp_8 = 0.3, Kbpg_8 = 0.003, Kadp_8 = 0.2
9. GPM: P3G <=> P2G
   rate = Vmax_9 * (P3G / Kp3g_9 - P2G / (Kp3g_9 * Keq_9)) / (1 + P3G / Kp3g_9 + P2G / Kp2g_9)
   with Vmax_9 = 2585, Kp3g_9 = 1.2, Keq_9 = 0.19, Kp2g_9 = 0.08
10. ENO: P2G <=> PEP
   rate = Vmax_10 * (P2G / Kp2g_10 - PEP / (Kp2g_10 * Keq_10)) / (1 + P2G / Kp2g_10 + PEP / Kpep_10)
   with Vmax_10 = 201.6, Kp2g_10 = 0.04, Keq_10 = 6.7, Kpep_10 = 0.5
11. PYK: ADP + PEP <=> ATP + PYR
   rate = Vmax_11 * (PEP * ADP / (Kpep_11 * Kadp_11) - PYR * ATP / (Kpep_11 * Kadp_11 * Keq_11)) / ((1 + PEP / Kpep_11 + PYR / Kpyr_11) * (1 + ADP / Kadp_11 + ATP / Katp_11))
   with Vmax_11 = 1000, Kpep_11 = 0.14, Kadp_11 = 0.53, Keq_11 = 6500, Kpyr_11 = 21, Katp_11 = 1.5
12. PDC: PYR => AcAld + CO2
   rate = Vmax_12 * (PYR / Kpyr_12)^nH_12 / (1 + (PYR / Kpyr_12)^nH_12)
   with Vmax_12 = 857.8, Kpyr_12 = 4.33, nH_12 = 1.9
13. J12: NAD + EtOH <=> NADH + AcAld
   rate = Vmax_13 * (EtOH * NAD / (Ketoh_13 * Kinad_13) - AcAld * NADH / (Ketoh_13 * Kinad_13 * Keq_13)) / (1 + NAD / Kinad_13 + EtOH * Knad_13 / (Kinad_13 * Ketoh_13) + AcAld * Knadh_13 / (Kinadh_13 * Kacald_13) + NADH / Kinadh_13 + EtOH * NAD / (Kinad_13 * Ketoh_13) + NAD * AcAld * Knadh_13 / (Kinad_13 * Kinadh_13 * Kacald_13) + EtOH * NADH * Knad_13 / (Kinad_13 * Kinadh_13 * Ketoh_13) + AcAld * NADH / (Kacald_13 * Kinadh_13) + EtOH * NAD * AcAld / (Kinad_13 * Kiacald_13 * Ketoh_13) + EtOH * AcAld * NADH / (Kietoh_13 * Kinadh_13 * Kacald_13))
   with Vmax_13 = 209.5, Ketoh_13 = 17, Kinad_13 = 0.92, Keq_13 = 6.9e-05, Knad_13 = 0.17, Knadh_13 = 0.11, Kinadh_13 = 0.031, Kacald_13 = 1.11, Kiacald_13 = 1.1, Kietoh_13 = 90
14. J13: ATP => ADP
   rate = Katpase_14 * ATP
   with Katpase_14 = 39.5
15. J14: 2 ADP <=> ATP + AMP
   rate = k1_15 * ADP * ADP - k2_15 * ATP * AMP
   with k1_15 = 45, k2_15 = 100
16. J15: DHAP + NADH => NAD + Glycerol
   rate = Vmax_16 * (DHAP / Kdhap_16 * NADH / Knadh_16 - Glycerol / Kdhap_16 * NAD / Knadh_16 * 1 / Keq_16) / ((1 + DHAP / Kdhap_16 + Glycerol / Kglycerol_16) * (1 + NADH / Knadh_16 + NAD / Knad_16))
   with Vmax_16 = 47.11, Kdhap_16 = 0.4, Knadh_16 = 0.023, Keq_16 = 4300, Kglycerol_16 = 1, Knad_16 = 0.93
17. J16: ATP + G6P => ADP + Glycogen
   rate = KGLYCOGEN_17
   with KGLYCOGEN_17 = 6
18. J17: ATP + 2 G6P => ADP + Trehalose
   rate = Ktrehalose_18
   with Ktrehalose_18 = 2.4
19. J18: 3 NAD + 2 AcAld => 3 NADH + Succinate
   rate = k_19 * AcAld
   with k_19 = 21.4